xylitol (Homo sapiens): relations recorded in HumanCyc
The pairs below are inferred automatically from reactions and complexes. Any citations are for those, not for the pair itself.

xylitol is used to produce D-xylulose [PMID 2691249, 3365415, 6821187, 8487505, 12962626].